channel-forming cytotoxin
KEGG ortholog K29264
Symbol: ctx
